Curated model of A. baumannii AB0057 (BioModels MODEL2406250011): Methane metabolism
Organism: Acinetobacter baumannii AB0057
2 reactions and 1 gene.

1. Formaldehyde dehydrogenase, EC 1.1.1.-, 1.1.1.284
   hydroxymethylglutathione + NAD+ <=> S-formylglutathionate(1-) + H+ + NADH  (cytoplasm)
   Genes: g.1744.peg.1289

2. S-(hydroxymethyl)glutathione:NADP+ oxidoreductase, EC 1.1.1.284
   S-(hydroxymethyl)glutathione(1-) + NADP+ <=> S-formylglutathionate(1-) + H+ + NADPH  (cytoplasm)
   Genes: g.1744.peg.1289